EC 3.4.22.27: cathepsin S (BRENDA) (part 19 of 19)
Reaction: similar to cathepsin L, but with much less activity on Z-Phe-Arg-/-NHMec, and additional information activity on the Z-Val-Val-Arg-/- compound

Organism:
- male Wistar rats; Rattus norvegicus [Tully 2006b]

References:
[Tully 2006b] Tully, D.C.; Liu, H.; Chatterjee, A.K.; Alper, P.B.; Williams, J.A.; Roberts, M.J.; Mutnick, D.; Woodmansee, D.H.; Hollenbeck, T.; Gordon, P.; Chang, J.; Tuntland, T.; Tumanut, C.; Li, J.; Harris, J.L.; Karanewsky, D.S. Arylaminoethyl carbamates as a novel series of potent and selective cathepsin S inhibitors (2006), Bioorg. Med. Chem. Lett., 16, 5107-5111.